Acetylcysteine (part 7 of 9)
Mus musculus, Comparative Toxicogenomics Database, MeSH D000111

- Acetylcysteine inhibits the reaction [Cadmium results in decreased cellular metabolic process], in Leydig Cells, Cell Line, Transformed (PMID 32058163)
- Acetylcysteine inhibits the reaction [Diethylhexyl Phthalate results in decreased cellular metabolic process], in Hippocampus, Cell Line, Transformed (PMID 31408635)
- Acetylcysteine inhibits the reaction [Glutamic Acid results in decreased cellular metabolic process], in Hippocampus, Neurons, Cell Line, Transformed (PMID 37777167)
- Acetylcysteine inhibits the reaction [mono-(2-ethylhexyl)phthalate results in decreased cellular metabolic process], in Leydig Cells, Cell Line (PMID 39307383)
- Acetylcysteine inhibits the reaction [mono-(2-ethylhexyl)phthalate results in decreased cellular metabolic process], in Sertoli Cells, Cell Line (PMID 39307383)
- Acetylcysteine inhibits the reaction [Paraquat results in decreased cellular metabolic process], in Embryo, Mammalian, Fibroblasts (PMID 25628599)
- Acetylcysteine inhibits the reaction [tri-o-cresyl phosphate results in decreased cellular metabolic process], in Leydig Cells, Cell Line (PMID 27267904)
- [ACHE protein affects the susceptibility to Acetylcysteine] affects the reaction [Cadmium Chloride results in decreased cellular metabolic process], in Cholinergic Neurons, Cell Line, Tumor (PMID 29253600)
- Acetylcysteine results in decreased cellular response to blue light, in Photoreceptor Cells, Vertebrate, Cell Line (PMID 24690313)
- [Acetylcysteine results in decreased cellular response to blue light] which results in decreased peptidase activator activity involved in apoptotic process, in Photoreceptor Cells, Vertebrate, Cell Line (PMID 24690313)
- [Acetylcysteine results in decreased cellular response to blue light] which results in decreased positive regulation of autophagosome assembly, in Photoreceptor Cells, Vertebrate, Cell Line (PMID 24690313)
- [Acetylcysteine results in decreased cellular response to blue light] which results in decreased positive regulation of I-kappaB kinase/NF-kappaB signaling, in Photoreceptor Cells, Vertebrate, Cell Line (PMID 24690313)
- [Acetylcysteine results in decreased cellular response to blue light] which results in decreased positive regulation of reactive oxygen species biosynthetic process, in Photoreceptor Cells, Vertebrate, Cell Line (PMID 24690313)
- [Acetylcysteine results in decreased cellular response to blue light] which results in increased positive regulation of cell population proliferation, in Photoreceptor Cells, Vertebrate, Cell Line (PMID 24690313)
- [Acetylcysteine results in decreased abundance of Reactive Oxygen Species] which results in decreased cellular response to toxic substance, in RAW 264.7 Cells (PMID 35833596)
- [[Acetylcysteine results in decreased abundance of Reactive Oxygen Species] which results in decreased cellular response to toxic substance] which results in decreased susceptibility to Polystyrenes, in RAW 264.7 Cells (PMID 35833596)
- Acetylcysteine inhibits the reaction [[[Cisplatin results in increased cellular response to xenobiotic stimulus] which results in increased release from viral latency] which results in increased viral DNA genome replication] (PMID 30550853)
- Acetylcysteine inhibits the reaction [27-hydroxycholesterol results in increased cellular senescence], in Microglia, Cell Line, Transformed (PMID 28739487)
- Acetylcysteine inhibits the reaction [Nicotine results in increased cellular senescence], in Insulin-Secreting Cells, Cell Line, Tumor (PMID 32473187)
- Acetylcysteine inhibits the reaction [hexabromocyclododecane results in decreased cellular zinc ion homeostasis], in Neural Stem Cells, Cell Line, Tumor (PMID 29177809)
- Acetylcysteine inhibits the reaction [[hexabromocyclododecane results in decreased cellular zinc ion homeostasis] which results in increased abundance of Zinc], in Neural Stem Cells, Cell Line, Tumor, Cytoplasm (PMID 29177809)
- Acetylcysteine inhibits the reaction [[[bisphenol A co-treated with Dietary Fats co-treated with Cholesterol co-treated with Cholic Acid] affects cholesterol homeostasis] which results in increased abundance of Cholesterol], in Serum (PMID 35622622)
- Acetylcysteine inhibits the reaction [[[bisphenol A co-treated with Dietary Fats co-treated with Cholesterol co-treated with Cholic Acid] affects cholesterol homeostasis] which results in increased abundance of Cholesterol], in Liver (PMID 35622622)
- Acetylcysteine inhibits the reaction [[Valproic Acid affects cholesterol metabolic process] which results in increased abundance of Cholesterol], in Liver (PMID 33007364)
- Acetylcysteine inhibits the reaction [Cadmium Chloride affects choline metabolic process], in Liver (PMID 38241915)
- baicalin promotes the reaction [Acetylcysteine inhibits the reaction [Cadmium Chloride affects choline metabolic process]], in Liver (PMID 38241915)
- Acetylcysteine inhibits the reaction [[[bisphenol A co-treated with Dietary Fats co-treated with Cholesterol co-treated with Cholic Acid] affects deoxyguanosine biosynthetic process] which results in increased abundance of 8-Hydroxy-2'-Deoxyguanosine], in Liver (PMID 35622622)
- Acetylcysteine inhibits the reaction [Cadmium Chloride results in increased detection of oxidative stress], in Brain (PMID 24299490)
- Acetylcysteine inhibits the reaction [[Iron-Dextran Complex results in increased abundance of Iron] which results in increased detection of oxidative stress], in Osteocytes (PMID 38971422)
- Acetylcysteine inhibits the reaction [[[Iron-Dextran Complex results in increased abundance of Iron] which results in increased detection of oxidative stress] which results in increased abundance of 8-Hydroxy-2'-Deoxyguanosine], in Osteocytes (PMID 38971422)
- Acetylcysteine inhibits the reaction [[[Iron-Dextran Complex results in increased abundance of Iron] which results in increased detection of oxidative stress] which results in increased abundance of Malondialdehyde], in Serum (PMID 38971422)
- Acetylcysteine inhibits the reaction [[[Iron-Dextran Complex results in increased abundance of Iron] which results in increased detection of oxidative stress] which results in increased abundance of Malondialdehyde], in Osteocytes, Cell Line, Intracellular Space (PMID 38971422)
- Acetylcysteine inhibits the reaction [[[Iron-Dextran Complex results in increased abundance of Iron] which results in increased detection of oxidative stress] which results in increased abundance of Reactive Oxygen Species], in Femur (PMID 38971422)
- Acetylcysteine inhibits the reaction [[[Iron-Dextran Complex results in increased abundance of Iron] which results in increased detection of oxidative stress] which results in increased abundance of Reactive Oxygen Species], in Osteocytes, Cell Line (PMID 38971422)
- Acetylcysteine inhibits the reaction [[lipopolysaccharide, E coli O55-B5 results in increased detection of oxidative stress] which results in increased abundance of Malondialdehyde], in Lung (PMID 37369159)
- Acetylcysteine inhibits the reaction [[lipopolysaccharide, E coli O55-B5 results in increased detection of oxidative stress] which results in increased abundance of Malondialdehyde], in Serum (PMID 37369159)
- Acetylcysteine inhibits the reaction [[nickel chloride results in increased abundance of Nickel] which results in increased detection of oxidative stress], in Lung (PMID 38488660)
- Acetylcysteine inhibits the reaction [[[nickel chloride results in increased abundance of Nickel] which results in increased detection of oxidative stress] which results in decreased abundance of Glutathione], in Lung (PMID 38488660)
- Acetylcysteine inhibits the reaction [[[nickel chloride results in increased abundance of Nickel] which results in increased detection of oxidative stress] which results in increased abundance of Malondialdehyde], in Lung (PMID 38488660)
- Acetylcysteine inhibits the reaction [Silicon Dioxide results in increased DNA catabolic process, endonucleolytic], in Cerebellum, Astrocytes, Cell Line (PMID 39362619)
- Acetylcysteine inhibits the reaction [[[Air Pollutants results in increased abundance of Particulate Matter] which results in increased DNA modification] which results in increased abundance of 8-Hydroxy-2'-Deoxyguanosine], in Lung (PMID 29753072)
- Acetylcysteine inhibits the reaction [PRKAA2 protein affects the reaction [[[Air Pollutants results in increased abundance of Particulate Matter] which results in increased DNA modification] which results in increased abundance of 8-Hydroxy-2'-Deoxyguanosine]], in Lung (PMID 29753072)
- Acetylcysteine inhibits the reaction [Paraquat inhibits the reaction [Progesterone inhibits the reaction [FKBP4 protein affects embryo implantation]]] (PMID 20713718)
- Acetylcysteine inhibits the reaction [[bisphenol A results in decreased epithelial cell-cell adhesion] which results in increased transport of fluorescein isothiocyanate dextran], in Colon, Epithelial Cells, Cell Line (PMID 33485121)
- Acetylcysteine inhibits the reaction [tributyltin results in decreased glucose homeostasis], in Insulin-Secreting Cells, Cell Line (PMID 28180948)
- Acetylcysteine inhibits the reaction [[tributyltin results in decreased glucose homeostasis] which results in increased abundance of Blood Glucose], in Insulin-Secreting Cells, Cell Line (PMID 28180948)
- Acetylcysteine inhibits the reaction [NOX4 protein promotes the reaction [[Lipopolysaccharides co-treated with IFNG1 protein] results in increased glucose import]], in Microglia, Cell Line, Transformed (PMID 36762617)
- Acetylcysteine inhibits the reaction [Streptozocin results in decreased glucose import], in Brain (PMID 27087133)
- Acetylcysteine inhibits the reaction [NOX4 protein promotes the reaction [[[Lipopolysaccharides co-treated with IFNG1 protein] affects glucose metabolic process] which results in decreased abundance of Glucose]], in Microglia, Cell Line, Transformed (PMID 36762617)
- Acetylcysteine inhibits the reaction [Acetaminophen results in decreased glutathione biosynthetic process], in Liver (PMID 30423402)
- Acetylcysteine inhibits the reaction [Cadmium Chloride results in decreased glutathione biosynthetic process], in Brain (PMID 24299490)
- Acetylcysteine inhibits the reaction [T-2 Toxin results in decreased glutathione biosynthetic process], in Brain, Cell Line, Tumor (PMID 29432840)
- 6-formylindolo(3,2-b)carbazole inhibits the reaction [[Acetylcysteine affects glutathione metabolic process] which results in increased abundance of Glutathione], in Skin, Cell Line, Tumor (PMID 34856342)
- Acetylcysteine affects glutathione metabolic process, in Skin, Cell Line, Tumor (PMID 34856342)
- [Acetylcysteine affects glutathione metabolic process] which results in increased abundance of Glutathione, in Skin, Cell Line, Tumor (PMID 34856342)
- Acetylcysteine affects the reaction [Acetaminophen affects glutathione metabolic process], in Liver (PMID 37598316)
- Acetylcysteine inhibits the reaction [[Acetaminophen affects glutathione metabolic process] which results in decreased abundance of Glutathione], in Liver (PMID 37458150)
- Acetylcysteine inhibits the reaction [[anandamide affects glutathione metabolic process] which results in decreased abundance of Glutathione], in Keratinocytes, Cell Line, Tumor (PMID 26513129)
- Acetylcysteine inhibits the reaction [mancozeb results in increased glutathione metabolic process], in Testis (PMID 30037311)
- Acetylcysteine inhibits the reaction [[mancozeb results in increased glutathione metabolic process] which results in decreased abundance of Glutathione], in Testis (PMID 30037311)
- Acetylcysteine inhibits the reaction [[Valproic Acid affects glutathione metabolic process] which results in decreased abundance of Glutathione], in Liver (PMID 33007364)
- Benzo(a)pyrene inhibits the reaction [[Acetylcysteine affects glutathione metabolic process] which results in increased abundance of Glutathione], in Skin, Cell Line, Tumor (PMID 34856342)
- [Ethanol co-treated with Lipopolysaccharides co-treated with Acetylcysteine] affects glutathione metabolic process, in Liver (PMID 37860953)
- [[Ethanol co-treated with Lipopolysaccharides co-treated with Acetylcysteine] affects glutathione metabolic process] which results in decreased abundance of Glutathione, in Liver (PMID 37860953)
- Acetylcysteine inhibits the reaction [Acetaminophen results in decreased glutathione peroxidase activity], in Liver (PMID 37458150)
- Acetylcysteine inhibits the reaction [Cadmium Chloride results in decreased glutathione peroxidase activity], in Brain (PMID 24299490)
- Acetylcysteine inhibits the reaction [mono-(2-ethylhexyl)phthalate results in decreased glutathione peroxidase activity], in Ovarian Follicle (PMID 23077170)
- Acetylcysteine inhibits the reaction [Acetaminophen results in decreased glutathione transferase activity], in Liver (PMID 37458150)
- Acetylcysteine inhibits the reaction [Cadmium Chloride results in increased hydrogen peroxide biosynthetic process], in Cholinergic Neurons, Cell Line, Tumor (PMID 29253600)
- Acetylcysteine inhibits the reaction [Chlorpyrifos results in increased hydrogen peroxide biosynthetic process], in Brain, Cell Line, Transformed (PMID 27163631)
- Acetylcysteine inhibits the reaction [[manganese chloride results in increased abundance of Manganese] which results in increased hydrogen peroxide biosynthetic process], in Septal Nuclei, Neurons, Cell Line, Tumor (PMID 30738988)
- Acetylcysteine inhibits the reaction [[Sodium Azide affects hydrogen peroxide metabolic process] which results in increased abundance of Hydrogen Peroxide], in Cerebral Cortex, Pyramidal Cells, Cells, Cultured (PMID 28876976)
- Acetylcysteine inhibits the reaction [[bisphenol A co-treated with Dietary Fats co-treated with Cholesterol co-treated with Cholic Acid] affects inflammatory response], in Liver (PMID 35622622)
- Acetylcysteine inhibits the reaction [Iron, Dietary results in decreased iron ion homeostasis], in Plasma (PMID 31542421)
- Acetylcysteine inhibits the reaction [Iron, Dietary results in decreased iron ion homeostasis], in Heart (PMID 31542421)
- Acetylcysteine inhibits the reaction [[Iron, Dietary results in decreased iron ion homeostasis] which results in increased abundance of Iron], in Plasma (PMID 31542421)
- Acetylcysteine inhibits the reaction [[Iron, Dietary results in decreased iron ion homeostasis] which results in increased abundance of Iron], in Heart (PMID 31542421)
- Acetylcysteine inhibits the reaction [sodium arsenite affects JNK cascade], in Aorta, Endothelial Cells, Cell Line (PMID 23603059)
- Acetylcysteine inhibits the reaction [Acetaminophen results in increased lactate dehydrogenase activity], in Serum (PMID 28435131)
- Acetylcysteine inhibits the reaction [bosutinib results in increased lactate dehydrogenase activity], in Liver, Cell Line, Transformed, Extracellular Fluid (PMID 39134127)
- Acetylcysteine inhibits the reaction [Imatinib Mesylate results in increased lactate dehydrogenase activity], in Liver, Cell Line, Transformed, Extracellular Fluid (PMID 39134127)
- Acetylcysteine inhibits the reaction [[manganese chloride results in increased abundance of Manganese] which results in increased lactate dehydrogenase activity], in Septal Nuclei, Neurons, Cell Line, Tumor, Extracellular Space (PMID 30738988)
- Acetylcysteine inhibits the reaction [ponatinib results in increased lactate dehydrogenase activity], in Liver, Cell Line, Transformed, Extracellular Fluid (PMID 39134127)
- ACHE protein affects the reaction [Acetylcysteine inhibits the reaction [[manganese chloride results in increased abundance of Manganese] which results in increased lactate dehydrogenase activity]], in Septal Nuclei, Neurons, Cell Line, Tumor, Extracellular Space (PMID 30738988)
- Acetylcysteine inhibits the reaction [NOX4 protein promotes the reaction [[[Lipopolysaccharides co-treated with IFNG1 protein] affects lactate metabolic process] which results in increased abundance of Lactic Acid]], in Microglia, Cell Line, Transformed (PMID 36762617)
- [Acetylcysteine co-treated with baicalin] inhibits the reaction [Cadmium Chloride results in increased lactic acid secretion], in Blood, Serum, Liver, Hepatocytes, Cell Line (PMID 38241915)
- Acetylcysteine promotes the reaction [(4-(((2-(3-fluoro-4-(trifluoromethyl)phenyl)-4-methyl-1,3-thiazol-5-yl)methyl)sulfanyl)-2-methylphenoxy)acetic acid inhibits the reaction [[Acetaminophen results in increased L-alanine:2-oxoglutarate aminotransferase activity] which results in increased activity of GPT protein]], in Serum (PMID 39617257)
- Acetylcysteine inhibits the reaction [Acetaminophen results in increased L-aspartate:2-oxoglutarate aminotransferase activity], in Serum (PMID 27720869, 28435131)
- Acetylcysteine inhibits the reaction [Particulate Matter results in increased leukocyte migration], in Lung (PMID 17620185)
- Acetylcysteine inhibits the reaction [[PRKAA2 protein affects the susceptibility to [Air Pollutants results in increased abundance of Particulate Matter]] which affects leukocyte migration], in Lung (PMID 29753072)
- Acetylcysteine inhibits the reaction [Vehicle Emissions results in increased leukocyte migration], in Lung (PMID 17620185)
- Acetylcysteine inhibits the reaction [lipopolysaccharide, E coli O55-B5 results in increased leukocyte migration involved in inflammatory response], in Lung (PMID 37369159)
- Acetylcysteine inhibits the reaction [[Potassium Dichromate results in increased abundance of chromium hexavalent ion] which results in increased leukocyte migration involved in inflammatory response], in Liver, Kupffer Cells (PMID 36880428)
- Acetylcysteine inhibits the reaction [[[Potassium Dichromate results in increased abundance of chromium hexavalent ion] which results in increased leukocyte migration involved in inflammatory response] which results in increased neutrophil migration], in Liver, Neutrophils (PMID 36880428)
- Acetylcysteine inhibits the reaction [Acetaminophen results in increased lipid catabolic process], in Liver (PMID 27720869, 30423402)
- Acetylcysteine inhibits the reaction [[[Air Pollutants results in increased abundance of Particulate Matter] which results in increased lipid catabolic process] which results in increased abundance of 4-hydroxy-2-nonenal], in Lung (PMID 29753072)
- Acetylcysteine inhibits the reaction [[[Aluminum Chloride results in increased abundance of Aluminum] which affects lipid catabolic process] which results in increased abundance of Malondialdehyde], in Femur (PMID 34547296)
- Acetylcysteine inhibits the reaction [Cadmium Chloride results in increased lipid catabolic process], in Cholinergic Neurons, Cell Line, Tumor (PMID 29253600)
- Acetylcysteine inhibits the reaction [Chlorpyrifos results in increased lipid catabolic process], in Brain, Cell Line, Transformed (PMID 27163631)
- Acetylcysteine inhibits the reaction [[manganese chloride results in increased abundance of Manganese] which results in increased lipid catabolic process], in Septal Nuclei, Neurons, Cell Line, Tumor (PMID 30738988)
- Acetylcysteine inhibits the reaction [PRKAA2 protein affects the reaction [[[Air Pollutants results in increased abundance of Particulate Matter] which results in increased lipid catabolic process] which results in increased abundance of 4-hydroxy-2-nonenal]], in Lung (PMID 29753072)
- Acetylcysteine inhibits the reaction [[Valproic Acid affects lipid catabolic process] which results in increased abundance of 4-hydroxy-2-nonenal], in Liver (PMID 33007364)
- Acetylcysteine inhibits the reaction [[Valproic Acid affects lipid catabolic process] which results in increased abundance of Malondialdehyde], in Liver (PMID 33007364)
- Acetylcysteine inhibits the reaction [Valproic Acid results in increased lipid droplet formation], in Liver (PMID 33007364)
- Acetylcysteine results in increased lipid droplet formation, in Hepatic Stellate Cells, Cell Line, Transformed (PMID 40024562)
- Acetylcysteine inhibits the reaction [bisphenol A results in increased lipid import into cell], in Liver, Hepatocytes (PMID 39260547)
- Acetylcysteine inhibits the reaction [[[bisphenol A co-treated with Dietary Fats co-treated with Cholesterol co-treated with Cholic Acid] affects lipid metabolic process] which results in increased abundance of Lipids], in Liver (PMID 35622622)
- Acetylcysteine inhibits the reaction [[Acetaminophen results in increased lipid oxidation] which results in increased abundance of Malondialdehyde], in Liver (PMID 37458150)
- Acetylcysteine inhibits the reaction [cadmium sulfate results in increased lipid oxidation], in Pancreas, Islets of Langerhans, Cell Line, Tumor (PMID 39152192)
- Acetylcysteine inhibits the reaction [chloroacetic acid results in increased lipid oxidation], in Neurons, Cell Line, Tumor (PMID 25451595)
- Acetylcysteine inhibits the reaction [[cupric chloride results in increased abundance of Copper] promotes the reaction [[[lead acetate results in increased abundance of Lead] which results in increased lipid oxidation] which results in increased abundance of Malondialdehyde]], in Neurons, Cell Line, Transformed (PMID 40010429)
- Acetylcysteine inhibits the reaction [[lead acetate results in increased abundance of Lead] promotes the reaction [[[cupric chloride results in increased abundance of Copper] which results in increased lipid oxidation] which results in increased abundance of Malondialdehyde]], in Neurons, Cell Line, Transformed (PMID 40010429)
- Acetylcysteine inhibits the reaction [mancozeb results in increased lipid oxidation], in Testis (PMID 30037311)
- Acetylcysteine inhibits the reaction [[mancozeb results in increased lipid oxidation] which results in increased abundance of Malondialdehyde], in Testis (PMID 30037311)
- [Ethanol co-treated with Lipopolysaccharides co-treated with Acetylcysteine] results in increased lipid oxidation, in Liver (PMID 37860953)
- [[Ethanol co-treated with Lipopolysaccharides co-treated with Acetylcysteine] results in increased lipid oxidation] which results in increased abundance of Malondialdehyde, in Liver (PMID 37860953)
- Acetylcysteine inhibits the reaction [Paraquat affects lncRNA transcription], in Neurons, Cell Line, Tumor (PMID 34425375)
- Acetylcysteine inhibits the reaction [Dextromethorphan results in increased locomotion involved in locomotory behavior] (PMID 34740715)
- Acetylcysteine inhibits the reaction [Buthionine Sulfoximine results in increased low-density lipoprotein particle clearance], in Macrophages, Peritoneal (PMID 26187465)
- Acetylcysteine inhibits the reaction [[Buthionine Sulfoximine results in increased low-density lipoprotein particle clearance] which results in increased uptake of malondialdehyde-low density lipoprotein, human], in Macrophages, Peritoneal (PMID 26187465)
- Acetylcysteine inhibits the reaction [Cadmium Chloride results in increased lysosome organization], in Brain, Neurons (PMID 24299490)
- Acetylcysteine inhibits the reaction [potassium bromate affects meiotic cell cycle process], in Fetus, Oocytes (PMID 36464114)
- [Acetylcysteine co-treated with 6-formylindolo(3,2-b)carbazole] affects melanin metabolic process, in Skin, Cell Line, Tumor (PMID 34856342)
- [[Acetylcysteine co-treated with 6-formylindolo(3,2-b)carbazole] affects melanin metabolic process] which results in increased abundance of Melanins, in Skin, Cell Line, Tumor (PMID 34856342)
- [Acetylcysteine co-treated with Benzo(a)pyrene] affects melanin metabolic process, in Skin, Cell Line, Tumor (PMID 34856342)
- [[Acetylcysteine co-treated with Benzo(a)pyrene] affects melanin metabolic process] which results in increased abundance of Melanins, in Skin, Cell Line, Tumor (PMID 34856342)
- 4-carboxyphenylglycine analog inhibits the reaction [Acetylcysteine inhibits the reaction [Toluene results in decreased memory]] (PMID 29935984)
- Acetylcysteine inhibits the reaction [Toluene results in decreased memory] (PMID 29935984)
- LY 341495 inhibits the reaction [Acetylcysteine inhibits the reaction [Toluene results in decreased memory]] (PMID 29935984)
- Acetylcysteine inhibits the reaction [[3-Pyridinecarboxylic acid, 1,4-dihydro-2,6-dimethyl-5-nitro-4-(2-(trifluoromethyl)phenyl)-, Methyl ester results in increased microglial cell activation] which results in increased expression of AIF1 protein], in CA1 Region, Hippocampal (PMID 37308051)
- Acetylcysteine inhibits the reaction [NOX4 protein promotes the reaction [[Lipopolysaccharides co-treated with IFNG1 protein] results in increased microglial cell activation]], in Microglia, Cell Line, Transformed (PMID 36762617)
- Acetylcysteine inhibits the reaction [Diethylhexyl Phthalate results in increased mitochondrial fission], in Hippocampus, Cell Line, Transformed, Mitochondria (PMID 31408635)
- Acetylcysteine inhibits the reaction [[Aluminum Chloride results in increased abundance of Aluminum] which results in decreased mitochondrion organization], in Femur, Mitochondria (PMID 34547296)
- Acetylcysteine inhibits the reaction [diepoxybutane results in increased mitotic G2 DNA damage checkpoint signaling], in Spermatocytes, Cell Line (PMID 25633853)
- Acetylcysteine affects the reaction [NFE2L2 protein affects the reaction [Cadmium results in increased multinuclear osteoclast differentiation]], in RAW 264.7 Cells (PMID 38896780)
- Acetylcysteine inhibits the reaction [Cadmium results in increased multinuclear osteoclast differentiation], in RAW 264.7 Cells (PMID 38896780)
- Acetylcysteine inhibits the reaction [Benzo(a)pyrene results in increased necroptotic process], in Osteocytes, Cell Line (PMID 35777681)
- [Acetylcysteine co-treated with Canertinib] inhibits the reaction [Acetaminophen results in increased necrotic cell death], in Liver (PMID 28123000)
- Acetylcysteine inhibits the reaction [Acetaminophen results in increased necrotic cell death], in Liver (PMID 28435131, 37458150, 37598316)
- Acetylcysteine inhibits the reaction [Silicon Dioxide results in increased necrotic cell death], in Pulmonary Alveoli, Macrophages, Cells, Cultured (PMID 34170461)
- Acetylcysteine inhibits the reaction [tert-Butylhydroperoxide results in increased necrotic cell death], in NIH 3T3 Cells (PMID 28975372)
- Acetylcysteine inhibits the reaction [Oxygen deficiency results in increased negative regulation of catalase activity], in Testis, Epithelial Cells, Cell Line, Transformed (PMID 38295844)
- Acetylcysteine inhibits the reaction [Atrazine results in increased negative regulation of cell cycle], in Kidney, Epithelial Cells, Cell Line, Transformed (PMID 38301994)
- Acetylcysteine inhibits the reaction [3-phenoxybenzoic acid results in increased negative regulation of cell population proliferation], in RAW 264.7 Cells (PMID 29040392)
- Acetylcysteine inhibits the reaction [bisphenol A results in increased negative regulation of cell population proliferation], in Leydig Cells, Cell Line (PMID 36315628)
- Acetylcysteine inhibits the reaction [Chlorpyrifos results in increased negative regulation of cell population proliferation], in Hippocampus, Cell Line (PMID 32651842)
- Acetylcysteine inhibits the reaction [cypermethrin results in increased negative regulation of cell population proliferation], in RAW 264.7 Cells (PMID 29040392)
- Acetylcysteine inhibits the reaction [[HTT gene mutant form results in increased susceptibility to Cadmium Chloride] which results in increased negative regulation of cell population proliferation], in Corpus Striatum, Neurons, Cell Line (PMID 30399392)
- Acetylcysteine inhibits the reaction [maduramicin results in increased negative regulation of cell population proliferation], in Myoblasts, Skeletal, Cell Line (PMID 31229567)
- Acetylcysteine inhibits the reaction [O,O-diethyl O-3,5,6-trichloro-2-pyridyl phosphate results in increased negative regulation of cell population proliferation], in Hippocampus, Cell Line (PMID 32651842)
